coniferyl alcohol 9-methyl ether biosynthesis

Organisms with evidence: Linum flavum, Linum nodiflorum
Source: PlantCyc 17.0

Reaction steps:
1. S-adenosyl-L-methionine + coniferyl alcohol => coniferyl alcohol 9-methyl ether + S-adenosyl-L-homocysteine + H+ (EC 2.1.1; RXN-16476)
   enzyme: coniferyl alcohol 9-O-methyltransferase [Linum flavum], encoded by G-43932; inhibited by Zn2+, Co2+, Cu2+, Fe2+; evidence: PMID 17333502. Note: Using the end-to-end primers of the cDNA from Linum nodiflorum encoding a coniferyl alcohol 9-O-methyltransferase the homolog for this protein in Linum flavum was identified. The protein was cloned and expressed in E. coli. The purified enzymes was shown to indeed catalyze the O-methylation at the allylic 9-position of coniferyl alcohol to yield coniferyl alcohol 9-methyl ester. This rather rare allylic methylation catalyzed by the CA9OMT enzyme was only carried out when very distinct requirements for suitable substrates were met such as the length of the side-chain, double bonds of the side-chain and hydroxylation and methoxylation pattern of the phenolic ring. The coniferyl alcohol 9-O-methyltransferase (CA9OMT) showed a stringent and uncommon regiospecificity by acylation of the 9-position and seems to be very specific for its substrate coniferyl alcohol. None of the other related substrates tested exceeded a turnover rate of 30% in comparison to coniferyl alcohol. However, the CA9OMT from Linum flavum was catalytically slightly less efficient and also less inhibited by metal ions in comparison to its homolog CA9OMT from Linum nodiflorum.
   enzyme: coniferyl alcohol 9-O-methyltransferase [Linum nodiflorum], encoded by G-43931; inhibited by Cu2+, Fe2+, Zn2+, Co2+; evidence: PMID 17333502, 23633600. Note: Using the conserved motif I of the S-adenosyl-L-methionine (SAM) binding site of small molecule ortho-methyltransferases (SMOMTs) from plants as search probe the cDNA encoding for a putative coniferyl alcohol 9-O-methyltransferase (CA9OMT) in Linum nodiflorum was identified, cloned and expressed in E. coli. The purified enzymes was shown to indeed catalyze the O-methylation at the allylic 9-position of coniferyl alcohol to yield coniferyl alcohol 9-methyl ester. This rather rare allylic methylation catalyzed by the CA9OMT enzyme was only carried out when very distinct requirements for suitable substrates were met such as the length of the side-chain, double bonds of the side-chain and hydroxylation and methoxylation pattern of the phenolic ring. The coniferyl alcohol 9-O-methyltransferase (CA9OMT) showed a stringent and uncommon regiospecificity by acylating the 9-position and seems to be very specific for its substrate coniferyl alcohol. None of the other related substrates tested exceeded a turnover rate of 30% in comparison to coniferyl alcohol.. The structural analysis of the crystallized protein by X-ray diffraction revealed a different binding mode for the phenylpropanoid compound compared to other SMOMTs. Most obvious is the lack of a conserved catalytic histidine in the active site of CA9OMT and the orientation of the substrate which is flipped by 180 degrees in the binding cavity. It could be verified that the binding of substrate and co-substrate occurs in a divergent sequence than demonstrated in other SMOMTs. CA9OMT first binds coniferyl alcohol which in turn improves the affinity for the binding of S-adenosyl-L-methionine up to 222 times.

Genes (2): G-43932, G-43931

Identifier: PWY-7643
Pathway class: Phenylpropanoid Derivative Biosynthesis
Linked pathways: coniferyl alcohol -> monolignol biosynthesis
Expected taxonomic range: Viridiplantae
References: PMID 11076549, 15130560, 16766004, 16469917, 21889043, 9484457, 17333502, 23633600

Summary:
Coniferyl alcohol 9-methyl ester is an compound rarely found in nature and its function in plants is subject to ongoing investigation. Allylic phenylpropanoid methyl esters are not as frequently found as their phenolic methyl ester complements but seem to occur throughout the plant kingdom (e.g. [PMID 11076549]). The 9-methylated coniferyl alcohol (this pathway) has been reported only in the rhizome of the Chinese herb Ligusticum sinense (formerly known as Ligusticum chuanxiong) which is regarded as one of the most important crude drugs in traditional Chinese medicines. However, several Linum species, amongst them Linum nodiflorum and Linum flavum accumulate coniferyl alcohol 9-methyl ester and have been investigated in connection to the biosynthesis of aryltetralin lignans in those plant species (for instance see matairesinol biosynthesis). In addition, very closely related compounds with an allylic 9-methyl ester have been found in essential oils of plants from the Rutaceae family. Methylation is a very common reaction in furnishing secondary metabolites in plants and has been thoroughly researched resulting in a plethora of enzymatic, genetic and bioinformatic data and a sophisticated system of nomenclature and classification [PMID 9484457]. The function of methylation is multifaceted (summarized in [PMID 15130560, 16766004]) and comprises for instance the production of volatile compounds (pollinator attraction or predator defenses) [PMID 16469917] and the formation of monolignols which are building blocks for lignins (see phenylpropanoid biosynthesis) and lignans (e.g. matairesinol biosynthesis) [PMID 21889043]. Amongst the latter is coniferyl alcohol which is also the substrate for the coniferyl alcohol 9-methyltransferase (CA9OMT) catalyzing the 9-methoxylation to form coniferyl alcohol 9-methyl ester in various Linum species [PMID 17333502]. This protein is remarkable because it differs from other plant small molecule O-methyltransferases (SMOMTs) in various ways. X-ray diffraction with the crystallized enzyme with and without binding with its substrate and co-substrate coniferyl alcohol and S-adenosyl-L-methionine (SAM), revealed the lack of a conserved catalytic histidine in the active site of CA9OMT. In addition, the orientation of the substrate is flipped by 180 degrees in the binding cavity. It could be demonstrated that CA9OMT not only has very distinctive requirements for its natural substrates such as the length of the side-chain, double bonds of the side-chain and hydroxylation and methoxylation pattern of the phenolic ring but also exhibits a different binding mode for the phenylpropanoid compound, i.e. CA9OMT first binds coniferyl alcohol which in turn improves the affinity for the binding of S-adenosyl-L-methionine up to 222 times [PMID 23633600].
